MIEL1 (CHY-type/CTCHY-type/RING-type Zinc finger protein)
Arabidopsis thaliana, UbiBrowser, known E3 ligase substrates

E3 family: RING

Substrates (1):
- MYB30 (myb domain protein 30): Addendum: Arabidopsis ubiquitin ligase MIEL1 mediates degradation of the transcription factor MYB30 weakening plant defence.; PMID 30923370
